E2f7 (MGI:MGI:1289147)
Organism: Mus musculus
Type: Gene Ontology causal activity model

Annotated activities:
- E2f7 has DNA-binding transcription factor activity [direct assay: PMID 12893818]
- E2f7 acts causally upstream of or within negative regulation of cell population proliferation [direct assay: PMID 12893818]
- E2f7 acts causally upstream of or within regulation of DNA-templated transcription [direct assay: PMID 12893818]
Other statements:
- E2f7 (located in nucleus) [direct assay: PMID 12893818]